Reaction: malonyl-CoA (MNXM1106093) + 3,5-dioxodecanoyl-CoA (MNXM1372598) + H(+) (MNXM1) = 3,5,7-Trioxododecanoyl-CoA (MNXM1372581) + CO2 (MNXM13) + CoA (MNXM727276)
Mass and charge balanced.
Compounds:
- malonyl-CoA (MNXM1106093; chebi:57384), C24H33N7O19P3S, charge -5, SMILES CC(C)(COP(=O)([O-])OP(=O)([O-])OC[C@H]1O[C@@H](N2C=NC3=C2N=CN=C3N)[C@H](O)[C@@H]1OP(=O)([O-])[O-])[C@@H](O)C(=O)NCCC(=O)NCCSC(=O)CC(=O)[O-]
- 3,5-dioxodecanoyl-CoA (MNXM1372598; seedM:cpd31921), C31H46N7O19P3S, charge -4, SMILES CCCCCC(O)=CC(=O)CC(=O)SCCNC(=O)CCNC(=O)[C@H](O)C(C)(C)COP(=O)([O-])OP(=O)([O-])OC[C@H]1O[C@@H](N2C=NC3=C(N)N=CN=C32)[C@H](O)[C@@H]1OP(=O)([O-])[O-]
- H(+) (MNXM1; mnx:PROTON), H, charge 1, SMILES [H+]
- 3,5,7-Trioxododecanoyl-CoA (MNXM1372581; seedM:cpd31093), C33H48N7O20P3S, charge -4, SMILES CCCCCC(=O)CC(O)=CC(=O)CC(=O)SCCNC(=O)CCNC(=O)[C@H](O)C(C)(C)COP(=O)([O-])OP(=O)([O-])OC[C@H]1O[C@@H](N2C=NC3=C(N)N=CN=C32)[C@H](O)[C@@H]1OP(=O)([O-])[O-]
- CO2 (MNXM13; chebi:16526), CO2, charge 0, SMILES O=C=O
- CoA (MNXM727276; chebi:57287), C21H32N7O16P3S, charge -4, SMILES CC(C)(COP(=O)([O-])OP(=O)([O-])OC[C@H]1O[C@@H](N2C=NC3=C2N=CN=C3N)[C@H](O)[C@@H]1OP(=O)([O-])[O-])[C@@H](O)C(=O)NCCC(=O)NCCS

The same reaction in each source database:
- ModelSEED: H+ + Malonyl-CoA + 3,5-dioxodecanoyl-CoA = CoA + CO2 + 3,5,7-Trioxododecanoyl-CoA

Names: olivetol synthase (tetraketide synthase)

Source identifiers: ModelSEED rxn43174
MetaNetX MNXR196734
